Organism: Homo sapiens

Components:
- TRPC1 (Short transient receptor potential channel 1, UniProt P48995)
- TRPC5 (Short transient receptor potential channel 5, UniProt Q9UL62)

Evidence: biological system reconstruction evidence based on paralogy evidence used in manual assertion (ECO:0005546)
References: PMID 38273937, PMID 22157757

Complex: Short transient receptor potential channel complex, TRPC1-TRPC5 variant
Complex Portal accession: CPX-25765

Non-selective, multimeric cation channel permeable by Na+ and Ca2+. Activators and modulators of channel activity may include endogenous and dietary lipids and metal ions such as Zn2+. Appear to play a role in a wide range of cellular processes that require calcium signaling.

Properties: Each protein in the tetrameric receptor complex contains six transmembrane (TM) helices. Following the S6 helix, a TRP helix or so-called TRP box runs parallel to the membrane surface and is believed to play an important role in gating of TRP channels. The cytoplasmic C-terminal of each chain contains a TRP helix (TRP box) which runs parallel to the membrane surface andmay play a role in TRP channel gating. In all TRPC1-containing heteromers, TRPC1 subunits significantly decreased calcium permeation.

Gene Ontology: cation channel complex (GO:0034703); regulation of cytosolic calcium ion concentration (GO:0051480); calcium channel activity (GO:0005262); calcium ion transmembrane transport (GO:0070588)